Bipartite metabolism of L
Nutrition and bi-partite metabolism of intracellular pathogens. Ashley Best, et al. Trends Microbiol. ;27(6):550-561. PMC6527459, Figure 1

A) Carbon and energy utilization of various intracellular pathogens relies on host metabolites to feed the TCA cycle. For L. pneumophila and C. burnetii host amino acids, particularly serine are the primary source of carbon and energy. Whereas, L. monocytogenes uses host glycerol and C. trachomatis utilizes host malate to feed the TCA cycle. B) Anabolic processes for these intracellular pathogens utilize host carbohydrates, primarily by the pentose phosphate pathway for cell wall biosynthesis. L. pneumophila also converts host glucose into the carbon storage molecule, poly-3-hydroxybutyrate.
